Chondroitin-Sulfate-A (cpd26719) in ModelSEED biochemistry

formula C14H19NO15R2S, charge -2; SMILES *O[C@@H]1O[C@H](CO)[C@H](OS(=O)(=O)[O-])[C@H](O[C@@H]2O[C@H](C(=O)[O-])[C@@H](O*)[C@H](O)[C@H]2O)[C@H]1NC(C)=O

Synonyms: chondroitin 4-sulfate; chondroitin sulfate A

MetaCyc Chondroitin-Sulfate-A

Formed in:
- Chondroitin-Sulfate-A <=> 4-Deoxy-beta-D-gluc-4-enuronosyl-(1,3)-N-acetyl-D-galactosamine 4-sulfate + Chondroitin-Sulfate-A (rxn60850)
Consumed in:
- Chondroitin-Sulfate-A <=> 4-Deoxy-beta-D-gluc-4-enuronosyl-(1,3)-N-acetyl-D-galactosamine 4-sulfate (rxn18950, EC 4.2.2.20)